Kinetic measurements of one enzymatic reaction
Middle East respiratory syndrome-related coronavirus: enzyme, orf1ab (K4LC41), rep (K9N7C7), 1a (K9N638). Source: Identification and design of novel small molecule inhibitors against MERS-CoV papain-like protease via high-throughput screening and molecular modeling. Version 2 (PMID 30940566).
  forward direction
Also curated for: Middle East respiratory syndrome-related coronavirus EC 3.4.22.n14 (PMID 30940566).

Reaction: 3,4-Dihydroxybenzaldehyde + Papain-like protease <-> Enzyme-inhibitor complex (SABIO-RK)